Pathway figure: Proposed O-antigen repeating unit synthesis pathway of E
Paper: Identification and Biochemical Characterization of the Novel α2,3-Sialyltransferase WbwA from Pathogenic Escherichia coli Serotype O104. Diana Czuchry, et al. J Bacteriol. 2015 Dec;197(24):3760-3768. PMC4652054, F1

Caption: Proposed O-antigen repeating unit synthesis pathway of E. coli serotype O104 involving sialyltransferase WbwA. In the proposed O104 antigen pathway, WecA may transfer GalNAc-phosphate from UDP-GalNAc to undecaprenol-phosphate (P-Und). Alternatively, GlcNAc-phosphate is transferred and 4-epimerase forms GalNAcα-PP-Und, the substrate for WbwC. WbwC then adds a Gal residue in β1-3 linkage to GalNAc-PP-Und. WbwA transfers sialic acid from CMP-sialic acid to the Gal residue of Galβ1-3GalNAc-PP-Und. Further conversion is catalyzed by yet uncharacterized α4-Gal-transferase WbwB and putative sialate O-acetyltransferase WckD to synthesize the O104 antigen repeating unit d-Galα1-4Neu5,7,9Ac3α2-3-d-Galβ1-3-d-GalNAc. Flippase Wzx transfers the oligosaccharide to the periplasm, where it is polymerized by polymerase Wzy to form the O antigen. Chain-length terminator Wzz may help to restrict the number of repeating units assembled by polymerase. The O antigen is then ligated to the outer core structure of the growing lipopolysaccharide by ligase WaaL. The Lpt complex extrudes LPS to the outer membrane.
